Glycerophospholipid metabolism in Xylella fastidiosa (strain M23)

Class: Membrane lipid metabolism

Member: Glycerol-3-phosphate dehydrogenase [NAD(P)+], gene gpsA (XfasM23_1129), UniProt B2I5B4, EC 1.1.1.94
  dihydroxyacetone phosphate + NADH + H(+) => sn-glycerol 3-phosphate + NAD(+) [RHEA:11092]
  dihydroxyacetone phosphate + NADPH + H(+) => sn-glycerol 3-phosphate + NADP(+) [RHEA:11096]
  Location: Cytoplasm
  Evidence for the pathway: by sequence model
